Testosterone (cpd00420) in ModelSEED biochemistry

formula C19H28O2, charge 0, mass 288.0; SMILES C[C@]12CC[C@H]3[C@@H](CC=C4CC(=O)CC[C@@]43C)[C@@H]1CC[C@@H]2O; InChIKey SEDRVEWTPRTLOZ-DYKIIFRCSA-N

Synonyms: 17beta-Hydroxy-4-androsten-3-one; 17beta-hydroxy-4-androsten-3-one; 17beta-hydroxyandrost-4-en-3-one; 4-androsten-17beta-ol-3-one; Androderm; Testosteron; testosterona; testosteronum

KEGG C00535; MetaCyc TESTOSTERONE; ChEBI 17347; BiGG tststerone

Formed in:
- Androstanolone + A <=> Testosterone + AH2 (rxn06174, EC 1.3.99.5)
- 5beta-Dihydrotestosterone + A <=> Testosterone + AH2 (rxn06175, EC 1.3.99.6)
- NADP + 5beta-Dihydrotestosterone <=> NADPH + H+ + Testosterone (rxn14291, EC 1.3.1.3)
- Testosterone [inside] <=> Testosterone [outside] (rxn33121)
- 17beta-hydroxy-androst-5-en-3-one <=> Testosterone (rxn54186)
Consumed in:
- NAD + Testosterone <=> NADH + H+ + Androstenedione (rxn01336, EC 1.1.1.239, 1.1.1.51)
- NADP + Testosterone <=> NADPH + H+ + Androstenedione (rxn01338, EC 1.1.1.51, 1.1.1.64)
- NADH + H+ + Testosterone <=> NAD + Androstenediol (rxn01809, EC 1.1.1.145, 5.3.3.1)
- NADPH + H+ + Testosterone <=> NADP + Androstenediol (rxn01810, EC 1.1.1.145, 5.3.3.1)
- NADPH + O2 + H+ + Testosterone => H2O + NADP + 19-Hydroxytestosterone (rxn01811, EC 1.14.14.1)
- UDPglucuronate + Testosterone <=> UDP + H+ + Testosterone glucuronide (rxn01812, EC 2.4.1.17)
- O2 + Testosterone + Reduced flavoprotein <=> H2O + 7alpha-Hydroxytestosterone + Oxidized flavoprotein (rxn06176, EC 1.14.14.1)
- O2 + Testosterone + Reduced flavoprotein <=> H2O + 19-Hydroxytestosterone + Oxidized flavoprotein (rxn11958, EC 1.14.14.1)
- Testosterone + NAD-P-OR-NOP <=> H+ + Androstenedione + NADH-P-OR-NOP (rxn16891, EC 1.1.1.51)
- NADPH + H+ + Testosterone <=> NADP + Androstanolone (rxn26973, EC 1.3.99.5)
- O2 + Testosterone + Reduced-Flavoproteins <=> H2O + H+ + 19-Hydroxytestosterone + Oxidized-Flavoproteins (rxn26977, EC 1.14.14.1)
- 3 O2 + Testosterone + 3 Reduced flavoprotein <=> 4 H2O + Formate + Estradiol + 3 Oxidized flavoprotein (rxn40291)
- O2 + 2 H+ + Testosterone + 2 Reduced-ferredoxins <=> H2O + 2 Oxidized-ferredoxins + 1alpha-hydroxytestosterone (rxn40882, EC 1.14.15.19)
- O2 + Testosterone + Reduced flavin <=> H2O + H+ + 6beta-Hydroxytestosterone + Flavin (rxn41460, EC 1.14.14.1)
- O2 + Testosterone + Reduced flavin <=> H2O + Flavin (rxn41586)
- 3 O2 + Testosterone + 3 Reduced flavin <=> 4 H2O + Formate + 4 H+ + Estradiol + 3 Flavin (rxn44135, EC 1.14.14.14)
- O2 + Testosterone + reduced [NADPH--hemoprotein reductase] <=> H2O + H+ + 19-Hydroxytestosterone + oxidized [NADPH--hemoprotein reductase] (rxn50769)
- 3 O2 + Testosterone + 3 reduced [NADPH--hemoprotein reductase] <=> 4 H2O + Formate + 4 H+ + Estradiol + 3 oxidized [NADPH--hemoprotein reductase] (rxn50772)
- Testosterone + Sulfur-Acceptors <=> 2 H+ + Androstenedione + Donor-H2 (rxn51508)
- O2 + Testosterone + reduced [NADPH--hemoprotein reductase] <=> H2O + H+ + 6beta-Hydroxytestosterone + oxidized [NADPH--hemoprotein reductase] (rxn52251)
- O2 + Testosterone + reduced [NADPH--hemoprotein reductase] <=> H2O + H+ + 2-hydroxytestosterone + oxidized [NADPH--hemoprotein reductase] (rxn52252)
- O2 + Testosterone + reduced [NADPH--hemoprotein reductase] <=> H2O + H+ + 16beta,17beta-dihydroxyandrost-4-en-3-one + oxidized [NADPH--hemoprotein reductase] (rxn52253)
- O2 + 2 H+ + Testosterone + 2 reduced [2Fe-2S]-[ferredoxin] <=> H2O + 1alpha-hydroxytestosterone + 2 oxidized [2Fe-2S]-[ferredoxin] (rxn52941)
- O2 + Testosterone + reduced [NADPH--hemoprotein reductase] <=> H2O + H+ + 16alpha-Hydroxytestosterone + oxidized [NADPH--hemoprotein reductase] (rxn53444)
- O2 + Testosterone + reduced [NADPH--hemoprotein reductase] <=> H2O + H+ + 1beta-hydroxytestosterone + oxidized [NADPH--hemoprotein reductase] (rxn53460)
- O2 + Testosterone + reduced [NADPH--hemoprotein reductase] <=> H2O + H+ + 2beta-hydroxytestosterone + oxidized [NADPH--hemoprotein reductase] (rxn53461)
- O2 + Testosterone + reduced [NADPH--hemoprotein reductase] <=> H2O + H+ + 11beta-Hydroxytestosterone + oxidized [NADPH--hemoprotein reductase] (rxn53500)
- O2 + Testosterone + reduced [NADPH--hemoprotein reductase] <=> H2O + H+ + 2alpha,17beta-dihydroxyandrost-4-en-3-one + oxidized [NADPH--hemoprotein reductase] (rxn55827)
- Testosterone + Acceptor <=> Boldenone + Donor-H2 (rxn58937)
- O2 + 2 H+ + Testosterone + 2 Reduced-adrenal-ferredoxins <=> H2O + 11beta-Hydroxytestosterone + 2 Oxidized-adrenal-ferredoxins (rxn58979)
- 3-phosphoadenylylsulfate + Testosterone <=> Adenosine 3-5-bisphosphate + H+ + testosterone sulfate (rxn59036)